MNXR199578: reaction in the MetaNetX namespace

Reaction: a D-valyl-[valyl-carrier protein] + an L-valyl-[valyl-carrier protein] + a (2R)-2-hydroxy-3-methylbutanoyl-[3-methyl-2-oxobutanoyl-carrier protein] + an S-lactoyl-[pyruvoyl-carrier protein] = a holo-[3-methyl-2-oxobutanoyl-carrier protein] + a holo-[pyruvoyl-carrier protein] + a holo-[valyl-carrier protein] + D-Hiv-D-Val-L-Lac-L-Val-[valyl-carrier protein] + 2 H(+)
Mass and charge balanced.
Compounds:
- a D-valyl-[valyl-carrier protein] (MNXM1562846; metacycM:D-Val-Valyl-Carrier-Proteins), C19H35N4O9PS*2, charge 0, SMILES [*]N[C@@H](COP(=O)([O-])OCC(C)(C)[C@@H](O)C(=O)NCCC(=O)NCCSC(=O)[C@H]([NH3+])C(C)C)C([*])=O
- an L-valyl-[valyl-carrier protein] (MNXM1562948; metacycM:L-Val-Valyl-Carrier-Proteins), C19H35N4O9PS*2, charge 0, SMILES [*]N[C@@H](COP(=O)([O-])OCC(C)(C)[C@@H](O)C(=O)NCCC(=O)NCCSC(=O)[C@@H]([NH3+])C(C)C)C([*])=O
- a (2R)-2-hydroxy-3-methylbutanoyl-[3-methyl-2-oxobutanoyl-carrier protein] (MNXM1563096; metacycM:Reduced-charged-3-methyl-2-oxobutanoyl-Carrier-Proteins), C19H33N3O10PS*2, charge -1, SMILES [*]N[C@@H](COP(=O)([O-])OCC(C)(C)[C@@H](O)C(=O)NCCC(=O)NCCSC(=O)[C@H](O)C(C)C)C([*])=O
- an S-lactoyl-[pyruvoyl-carrier protein] (MNXM1563097; metacycM:S-Lactoyl-Pyruvoyl-Carrier-Proteins), C17H29N3O10PS*2, charge -1, SMILES [*]N[C@@H](COP(=O)([O-])OCC(C)(C)[C@@H](O)C(=O)NCCC(=O)NCCSC(=O)[C@H](C)O)C([*])=O
- a holo-[3-methyl-2-oxobutanoyl-carrier protein] (MNXM1562914; metacycM:Holo-3-methyl-2-oxobutanoyl-Carrier-Proteins), C14H25N3O8PS*2, charge -1, SMILES [*]N[C@@H](COP(=O)([O-])OCC(C)(C)[C@@H](O)C(=O)NCCC(=O)NCCS)C([*])=O
- a holo-[pyruvoyl-carrier protein] (MNXM1562915; metacycM:Holo-Pyruvoyl-Carrier-Proteins), C14H25N3O8PS*2, charge -1, SMILES [*]N[C@@H](COP(=O)([O-])OCC(C)(C)[C@@H](O)C(=O)NCCC(=O)NCCS)C([*])=O
- a holo-[valyl-carrier protein] (MNXM1562917; metacycM:Holo-Valyl-Carrier-Proteins), C14H25N3O8PS*2, charge -1, SMILES [*]N[C@@H](COP(=O)([O-])OCC(C)(C)[C@@H](O)C(=O)NCCC(=O)NCCS)C([*])=O
- D-Hiv-D-Val-L-Lac-L-Val-[valyl-carrier protein] (MNXM1563142; metacycM:Tetradepsipeptide-Valyl-Carrier-Proteins), C32H55N5O14PS*2, charge -1, SMILES [*]N[C@@H](COP(=O)([O-])OCC(C)(C)[C@@H](O)C(=O)NCCC(=O)NCCSC(=O)[C@@H](NC(=O)[C@H](C)OC(=O)[C@H](NC(=O)[C@H](O)C(C)C)C(C)C)C(C)C)C([*])=O
- H(+) (MNXM1; mnx:PROTON), H, charge 1, SMILES [H+]

The same reaction in each source database:
- MetaCyc RXN-22841: a (2R)-2-hydroxy-3-methylbutanoyl-[3-methyl-2-oxobutanoyl-carrier protein] + a D-valyl-[valyl-carrier protein] + an S-lactoyl-[pyruvoyl-carrier protein] + an L-valyl-[valyl-carrier protein] => D-Hiv-D-Val-L-Lac-L-Val-[valyl-carrier protein] + a holo-[3-methyl-2-oxobutanoyl-carrier protein] + a holo-[pyruvoyl-carrier protein] + a holo-[valyl-carrier protein] + 2 H+
